Results of Recalculated DFT Evaluation of the Whole Peniroquesine Biosynthetic Pathway and Potential Energy Charges in Each Structure
Revision of the Peniroquesine Biosynthetic Pathway by Retro-Biosynthetic Theoretical Analysis: Ring Strain Controls the Unique Carbocation Rearrangement Cascade. Taro Matsuyama, et al. JACS Au. 2023 Jun 26;3(6):1596-1603. PMC10301677, S2

Positive charge; red, negative charge; blue. Potential energies (kcal mol–1, Gibbs free energies calculated at the M06-2X/6-31+G(d,p) level) relative to IM1 are shown in parentheses.
